Reaction: guanosine (MNXM1103400) + phosphate (MNXM9) = 3'-GMP (MNXM2183) + H2O (WATER)
Mass and charge balanced.

The same reaction in each source database:
- BiGG: Guanosine + Phosphate = Guanosine 3  phosphate C10H12N5O8P + H2O H2O
- BiGG: Guanosine + Phosphate = H2O H2O + Guanosine 3  phosphate C10H12N5O8P
- KEGG: Guanosine 3'-phosphate + H2O <=> Guanosine + Orthophosphate
- MetaCyc: guanosine 3'-monophosphate + H2O => guanosine + phosphate
- Rhea: 3'-GMP + H2O = guanosine + phosphate
- SABIO-RK: H2O + Guanosine 3'-phosphate = Phosphate + Guanosine
- ModelSEED: H2O + Gp = Phosphate + Guanosine

Names: 3'-nucleotidase (GMP) (periplasm); 3 nucleotidase guanosine 3 phosphate; guanosine 3'-phosphate phosphohydrolase; Guanosine 3'-phosphate phosphohydrolase; 3'-nucleotidase (GMP); 3'-nucleotidase (guanosine 3'-phosphate); R02148; 3NTD9pp; acid phosphatase; 3'-nucleotidase
EC numbers: 3.1.3.2 (acid phosphatase); 3.1.3.31 (Deleted entry); 3.1.3.6 (3'-nucleotidase)
Source identifiers: BiGG 3NTD9pp, BiGG 3NUCLE4, KEGG R02148, MetaCyc RXN-14124, Rhea 27862, SABIO-RK 309, ModelSEED rxn01549, ModelSEED rxn17765
MetaNetX MNXR190454
